Curated chemical-gene interactions, Comparative Toxicogenomics Database
Organism: organism not stated

The compound results in decreased secretion of protein:
- NPY (PMID 2455193)

Compound: Guanethidine (MeSH D006145)
